Type: small molecule
Organism: Homo sapiens

Targets:
[this small molecule] up-regulates the activity of NR3C1 by binding. PMID 18049904

Regulator: glucocorticoid
Identifier: CHEBI:24261